Gene mutations involved in PTC carcinogenesis
Intracellular Signal Transduction and Modification of the Tumor Microenvironment Induced by RET/PTCs in Papillary Thyroid Carcinoma. Elisa Menicali, et al. Front Endocrinol (Lausanne). 2012;3:67. PMC3357465, Figure 1

Gene mutations involved in PTC carcinogenesis. PTC is driven by genetic alterations leading to the activation of the mitogen-activated protein kinase (MAPK) signaling pathway. Those include RET/PTC and NTRK1 rearrangements and RAS and BRAF point mutations.

Automatic matches of the figure's words to Homo sapiens gene names (unchecked): GRB2, BRAF, HP, NTRK1, ELK1, SRF
